Lipoprotein biosynthesis (signal peptide cleavage) in Clostridium acetobutylicum (strain ATCC 824 / DSM 792 / JCM 1419 / IAM 19013 / LMG 5710 / NBRC 13948 / NRRL B-527 / VKM B-1787 / 2291 / W)

Class: Protein modification

Member: Lipoprotein signal peptidase, gene lspA (CA_C2115), UniProt Q97H98, EC 3.4.23.36
  Release of signal peptides from bacterial membrane prolipoproteins. Hydrolyzes -Xaa-Yaa-Zaa-|-(S,diacylglyceryl)Cys-, in which Xaa is hydrophobic (preferably Leu), and Yaa (Ala or Ser) and Zaa (Gly or Ala) have small, neutral side chains.
  Location: Cell membrane; Multi-pass membrane protein
  Evidence for the pathway: by sequence model
